Organism: Mus musculus
Source: CORUM 5.0

Subunits:
1. Hdac6
2. Hdac9

Complex: Hdac6-Hdac9 complex